RHEA:79203: a ganglioside GA1 + 3'-phosphoadenylyl sulfate = a ganglioside SM1b + adenosine 3',5'-bisphosphate + H(+)

Participants:
- a ganglioside GA1 [β-D-galactosyl-(1→3)-N-acetyl-β-D-galactosaminyl-(1→4)-β-D-galactosyl-(1→4)-β-D-glucosyl-(1↔1')-Cer]: CHEBI:88069; formula C30H50N2O23R2, charge 0; SMILES *C(=O)N[C@@H](CO[C@@H]1O[C@H](CO)[C@@H](O[C@@H]2O[C@H](CO)[C@H](O[C@@H]3O[C@H](CO)[C@H](O)[C@H](O[C@@H]4O[C@H](CO)[C@H](O)[C@H](O)[C@H]4O)[C@H]3NC(C)=O)[C@H](O)[C@H]2O)[C@H](O)[C@H]1O)[C@@H](*)O
- 3'-phosphoadenylyl sulfate [3'-phosphonato-5'-adenylyl sulfate(4−)]: CHEBI:58339; formula C10H11N5O13P2S, charge -4; SMILES Nc1ncnc2c1ncn2[C@@H]1O[C@H](COP(=O)([O-])OS(=O)(=O)[O-])[C@@H](OP(=O)([O-])[O-])[C@H]1O
- a ganglioside SM1b [SO3-3-β-D-galactosyl-(1→3)-N-acetyl-β-D-galactosaminyl-(1→4)-β-D-galactosyl-(1→4)-β-D-glucosyl-(1↔1')-ceramide(1−)]: CHEBI:142159; formula C30H49N2O26SR2, charge -1; SMILES [1*][C@@H](O)[C@H](CO[C@@H]1O[C@H](CO)[C@@H](O[C@@H]2O[C@H](CO)[C@H](O[C@@H]3O[C@H](CO)[C@H](O)[C@H](O[C@@H]4O[C@H](CO)[C@H](O)[C@H](OS(=O)(=O)[O-])[C@H]4O)[C@H]3NC(C)=O)[C@H](O)[C@H]2O)[C@H](O)[C@H]1O)NC([2*])=O
- adenosine 3',5'-bisphosphate [adenosine 3',5'-bismonophosphate(4−)]: CHEBI:58343; formula C10H11N5O10P2, charge -4; SMILES Nc1ncnc2c1ncn2[C@@H]1O[C@H](COP(=O)([O-])[O-])[C@@H](OP(=O)([O-])[O-])[C@H]1O
- H(+) [hydron]: CHEBI:15378; formula H, charge 1; SMILES [H+]
Reaction SMILES (left to right): *C(=O)N[C@@H](CO[C@@H]1O[C@H](CO)[C@@H](O[C@@H]2O[C@H](CO)[C@H](O[C@@H]3O[C@H](CO)[C@H](O)[C@H](O[C@@H]4O[C@H](CO)[C@H](O)[C@H](O)[C@H]4O)[C@H]3NC(C)=O)[C@H](O)[C@H]2O)[C@H](O)[C@H]1O)[C@@H](*)O.NC1=NC=NC2=C1N=CN2[C@@H]1O[C@H](COP(=O)([O-])OS(=O)(=O)[O-])[C@@H](OP(=O)([O-])[O-])[C@H]1O>>[1*][C@@H](O)[C@H](CO[C@@H]1O[C@H](CO)[C@@H](O[C@@H]2O[C@H](CO)[C@H](O[C@@H]3O[C@H](CO)[C@H](O)[C@H](O[C@@H]4O[C@H](CO)[C@H](O)[C@H](OS(=O)(=O)[O-])[C@H]4O)[C@H]3NC(C)=O)[C@H](O)[C@H]2O)[C@H](O)[C@H]1O)NC([2*])=O.NC1=NC=NC2=C1N=CN2[C@@H]1O[C@H](COP(=O)([O-])[O-])[C@@H](OP(=O)([O-])[O-])[C@H]1O.[H+]
Status: preliminary, chemically balanced.
Comment: Both compounds have been experimentally shown but not their conversion. Based on the galactosyl-sulfotransferase catalytic activity of enzymes such as GAL3ST1 (Q99999) we infer this reaction takes place.
General form of 1 reaction(s):
- a ganglioside GA1 (d18:1(4E)) + 3'-phosphoadenylyl sulfate = a ganglioside SM1b (d18:1(4E)) + adenosine 3',5'-bisphosphate + H(+) (RHEA:80127)
